# MeIQx
KEGG compound C19255
Also called: 8-Methyl-IQX; 2-Amino-3,8-dimethylimidazo[4,5-f]quinoxaline

## Properties
- Formula: C11H11N5
- Exact mass: 213.1014
- Mol weight: 213.24

## Pathways
- Chemical carcinogenesis - DNA adducts (map05204)

## Networks
- DNA adduct formation (cancer) (nt06250)

## Cross-references
- CAS: 77500-04-0
- PubChem: 124489927
- ChEBI: 76604
